MNXR123111: dihydrouridine synthase

Reaction: a 5,6-dihydrouridine in tRNA (MNXM22231) + NADP(+) (MNXM5) = NADPH (MNXM738702) + tRNA uridine (MNXM96319)
Not balanced or not checked.
EC numbers: 1.1.1

The same reaction in each source database:
- MetaCyc RXN0-1281 (dihydrouridine synthase): a 5,6-dihydrouridine in tRNA + NADP+ <= a uridine in tRNA + NADPH + H+
